EC 1.13.11.51: 9-cis-epoxycarotenoid dioxygenase (BRENDA) (part 3 of 3)
Reaction: 9'-cis-neoxanthin + O2 = 2-cis,4-trans-xanthoxin + (3S,5R,6R)-5,6-dihydroxy-6,7-didehydro-5,6-dihydro-12'-apo-beta-caroten-12'-al

Protein in Galium aparine: studied in [Kraft 2007]
Substrates and products in Galium aparine: 9'-cis-neoxanthin + O2 -> 2-cis,4-trans-xanthoxin + (3S,5R,6R)-5,6-dihydroxy-6,7-didehydro-5,6-dihydro-12'-apo-beta-caroten-12'-al [Kraft 2007]; 9-cis-violaxanthin + O2 -> 2-cis,4-trans-xanthoxin + (3S,5R,6S)-5,6-epoxy-3-hydroxy-5,6-dihydro-12'-apo-beta-caroten-12'-al [Kraft 2007]
Source tissue in Galium aparine: root [Kraft 2007]; shoot [Kraft 2007]
Names used in Galium aparine: NCED [Kraft 2007]

Protein in Oryza sativa: studied in [Hwang 2018]
Function in Oryza sativa: metabolism (the enzyme is functionally active in abscisic acid biosynthesis in rice) [Hwang 2018]; physiological function (heterologous expression of isoform NCED4 in Arabidopsis increases abscisic acid levels and alters plant size and leaf shape, delays seed germination, causes sugar oversensitivity in post-germination growth, and enhances tolerance to drought) [Hwang 2018]
Cloning in Oryza sativa: expressed in Arabidopsis thaliana Col-0 [Hwang 2018]
Names used in Oryza sativa: 9-cis-epoxycarotenoid dioxygenase 4 [Hwang 2018]; NCED4 [Hwang 2018]

Protein in Vitis vinifera: cv. Shiraz [Soar 2004]
Natural substrates and products in Vitis vinifera: key enzyme involved in the biosynthetic pathway of abscisic acid [Soar 2004]
Source tissue in Vitis vinifera: leaf [Soar 2004]
Names used in Vitis vinifera: NCED [Soar 2004]; VvNCED1 (two genes encoding NCED: VvNCED1 and VvNCED2) [Soar 2004]

Protein in Gentiana lutea: studied in [Zhu 2007]
Source tissue in Gentiana lutea: petal [Zhu 2007]
Cloning in Gentiana lutea: expressed in Nicotiana tabacum [Zhu 2007]
Names used in Gentiana lutea: NCED1 [Zhu 2007]; NCED2 [Zhu 2007]

Protein in Oncidium hybrid cultivar: Q52QS5, Q52QS7 (Q52QS5: fragment NCED52; Oncidium Gower Ramsay; Q52QS7: fragment NCED11; Oncidium Gower Ramsay) [Hieber 2006]
Substrates and products in Oncidium hybrid cultivar: 9'-cis-neoxanthin + O2 -> 2-cis,4-trans-xanthoxin + (3S,5R,6R)-5,6-dihydroxy-6,7-didehydro-5,6-dihydro-12'-apo-beta-caroten-12'-al [Hieber 2006]
Source tissue in Oncidium hybrid cultivar: flower bud [Hieber 2006]; petal [Hieber 2006]
Names used in Oncidium hybrid cultivar: NCED [Hieber 2006]

Protein in Cistus creticus: NCED4 (A9LM96) [Munne-Bosch 2009]
Activators (+) in Cistus creticus: induced gene expression by water deficit [Munne-Bosch 2009]
Source tissue in Cistus creticus: leaf [Munne-Bosch 2009]
Names used in Cistus creticus: 9-cis-epoxycarotenoid dioxygenase (involved in isoprenoid biosynthetic pathway) [Munne-Bosch 2009]; NCED [Munne-Bosch 2009]

Protein in Stylosanthes guianensis: NCED1 (Q460X8) [Yang 2007]
Source tissue in Stylosanthes guianensis: leaf (dehydrated. SgNCED1 is induced in both leaves and roots under drought stress. Dehydration and salt stress induce the expression of SgNCED1 strongly and rapidly) [Yang 2007]; root (SgNCED1 is induced in both leaves and roots under drought stress. Dehydration and salt stress induce the expression of SgNCED1 strongly and rapidly) [Yang 2007]
Names used in Stylosanthes guianensis: SgNCED1 [Yang 2007]

Protein in Cucumis melo: NCED1 (B4XWB6) [Zhang 2009b]
Names used in Cucumis melo: 9-cis-epoxcarotenoid dioxygenase (key enzyme in abscisic acid biosynthesis and in fruit ripening) [Zhang 2009b]; CMNCED1 [Zhang 2009b]; NCED [Zhang 2009b]

Protein in Diospyros kaki: NCED1 (C6ZLC7) [Zhang 2009b]
Names used in Diospyros kaki: 9-cis-epoxcarotenoid dioxygenase (key enzyme in abscisic acid biosynthesis and in fruit ripening) [Zhang 2009b]; DKNCED1 [Zhang 2009b]; NCED [Zhang 2009b]

Protein in Vitis vinifera x Vitis riparia / Vitis vinifera x Vitis vinifera: studied in [Battilana 2009]
Function in Vitis vinifera x Vitis riparia / Vitis vinifera x Vitis vinifera: physiological function (involved in terpenoid metabolism) [Battilana 2009]
Names used in Vitis vinifera x Vitis riparia / Vitis vinifera x Vitis vinifera: 9,10[9',10']carotenoid cleavage dioxygenase [Battilana 2009]; B-diox-II [Battilana 2009]

Protein in Lilium longiflorum: M9SZN2 [Mojtahedi 2015]
Function in Lilium longiflorum: metabolism (the induction of deep dormancy is initiated by the accumulation of abscisic acid in dormant types of Lilium longiflorum, which is induced by high summer temperatures) [Mojtahedi 2015]
Expression in Lilium longiflorum: up-regulated (expression is highly correlated with presence of abscisic acid) [Mojtahedi 2015]
Source tissue in Lilium longiflorum: seedling [Mojtahedi 2015]

Protein in Vitis amurensis: A0A385EI28 (cultivar Zuoshan-1) [He 2018]
Function in Vitis amurensis: physiological function (enzyme-overexpressing transgenic plants show significantly improved drought tolerance, including a higher growth rate and better drought resistance under drought conditions, compared to those of wild type plants) [He 2018]
Cloning in Vitis amurensis: expressed in the drought-sensitive cultivar Thompson Seedless of Vitis vinifera [He 2018]
Names used in Vitis amurensis: NCED [He 2018]

Protein in Persea americana: NCED1 (Q9AXZ3) [Guerrini 2005]
Names used in Persea americana: 9-cis epoxycarotenoid dioxygenase [Guerrini 2005]; NCED [Guerrini 2005]

Protein in Citrus reticulata: A0A220T631 [Zhu 2017]
Expression in Citrus reticulata: R2R3-MYB transcriptional factor MYB68 can directly and negatively regulate beta-carotene hydroxylase BCH2 and 9-cis-epoxycarotenoid dioxygenase NCED5 expression [Zhu 2017]
Source tissue in Citrus reticulata: flavedo [Zhu 2017]

Protein in Lotus tenuis: studied in [Espasandin 2014]
Expression in Lotus tenuis: down-regulated (NCED gene expression is affected by dehydration and inhibited by tungstate) [Espasandin 2014]; up-regulated (putrescine accumulation promotes the relative expression of the NCED gene under drought. NCED transcription is promoted by the exogenous application of putrescine or abscisic acid) [Espasandin 2014]

Function in Citrus reshni: physiological function transgenic Nicotiana nudicaulis plants constitutively overexpressing NCED1 contain higher abscisic acid levels than the wild-type under both normal growth conditions and drought stress. The transgenic lines display enhanced tolerance to dehydration, drought, salt and oxidative stresses. Lower levels of reactive oxygen spe­cies (H2O2 and O2-) are detected in the transgenic plants under dehydration and salt stress. Transcript levels of several genes associated with reactive oxygen species scavenging, osmoticum adjustment, and water main­tenance, and activities of two antioxidant enzymes are higher in the transgenic plants relative to the wild-type under the dehydration stress [Xian 2014]
Expression in Citrus reshni: transcription is induced by dehydration and abscisic aid, transiently induced by cold, but not affected by salt (up-regulated) [Xian 2014]
Names used in Citrus reshni: NCED1 [Xian 2014]

Protein in Gossypium arboreum: A0A6P4Q8G0 [Cai 2021]
Function in Gossypium arboreum: physiological function (isoform NCED3a plays a role in drought stress and also takes part in salt tolerance) [Cai 2021]
Names used in Gossypium arboreum: NCED3a [Cai 2021]

Protein in Rosa hybrid cultivar: studied in [Luo 2021]
Expression in Rosa hybrid cultivar: up-regulated (ethylene-responsive factor 3 directly binds the promoter of the NCED1 gene and activates gene expression) [Luo 2021]
Names used in Rosa hybrid cultivar: NCED1 [Luo 2021]

Protein in Acanthus ebracteatus: K9L7L3 [Sultana 2014]
Function in Acanthus ebracteatus: physiological function (Oryza sativa plants overexpressing NCED only show significantly higher tolerance to salinity at germination and better performance at seedling stages. The levels of abscisic acid in transgenic rice seedlings treated with 100 mM NaCl for 24 hours are higher than those of untransformed plants. A higher level of dihydrophaseic acid and abscisic acid glucose ester are also observed in these transgenic plants) [Sultana 2014]

Protein in Embryophyta: studied in [Priya 2015]
Function in Embryophyta: physiological function (comparison of 93 genes obtained from 48 plant species to statistically estimate their sequence conservation and functional divergence. The gene structures of NCED are conserved across some species. A significant functional divergence is found between some subgroups. The evolution of NCED genes occurred by duplication, diversification and exon intron loss events) [Priya 2015]

Protein in Arabidopsis thaliana Col-0 / Arabidopsis thaliana Columbia: studied in [Woo 2011]

Protein in Arachis hypogaea Shanyou 523: gene AhNCED1 [Hu 2013]

Protein in Saccharum hybrid cultivar GT21: I6VH10 (gene SoNCED) [Li 2013]

Protein in Lactuca sativa Salinas: a cultivar showing thermoinhibition, gene NCED4 [Huo 2013]

Protein in Arabidopsis thaliana Columbia-0: gene NCED6 [Martinez-Andujar 2011]

Organism in unnamed organism: Citrus reshni W8EAQ2 [Xian 2014]

References:
[Soar 2004] Soar, C.J.; Speirs, J.; Maffei, S.M.; Loveys, B.R. Gradients in stomatal conductance, xylem sap ABA and bulk leaf ABA along canes of Vitis vinifera cv. Shiraz: Molecular and physiological studies investigating their source (2004), Funct. Plant Biol., 31, 659-669.
[Guerrini 2005] Guerrini, I.A.; Trigueiro, R.M.; Leite, R.M.; Wilcken, C.F.; Velini, E.D.; Mori, E.S.; Furtado, E.L.; Marino, C.L.; Maia, I.G. Eucalyptus ESTs involved in the production of 9-cis epoxycarotenoid dioxygenase, a regulatory enzyme of abscisic acid production (2005), Genet. Mol. Biol., 28, 640-643.
[Kraft 2007] Kraft, M.; Kuglitsch, R.; Kwiatkowski, J.; Frank, M.; Grossmann, K. Indole-3-acetic acid and auxin herbicides up-regulate 9-cis-epoxycarotenoid dioxygenase gene expression and abscisic acid accumulation in cleavers (Galium aparine): interaction with ethylene (2007), J. Exp. Bot., 58, 1497-1503.
[Zhu 2007] Zhu, C.; Kauder, F.; Roemer, S.; Sandmann, G. Cloning of two individual cDNAS encoding 9-cis-epoxycarotenoid dioxygenase from Gentiana lutea, their tissue-specific expression and physiological effect in transgenic tobacco (2007), J. Plant Physiol., 164, 195-204.
[Hieber 2006] Hieber, A.D.; Mudalige-Jayawickrama, R.G.; Kuehnle, A.R. Color genes in the orchid Oncidium Gower Ramsey: identification, expression, and potential genetic instability in an interspecific cross (2006), Planta, 223, 521-531.
[Yang 2007] Yang, J.; Guo, Z. Cloning of a 9-cis-epoxycarotenoid dioxygenase gene (SgNCED1) from Stylosanthes guianensis and its expression in response to abiotic stresses (2007), Plant Cell Rep., 26, 1383-1390.
[Munne-Bosch 2009] Munne-Bosch, S.; Falara, V.; Pateraki, I.; Lopez-Carbonell, M.; Cela, J.; Kanellis, A.K. Physiological and molecular responses of the isoprenoid biosynthetic pathway in a drought-resistant Mediterranean shrub, Cistus creticus exposed to water deficit (2009), J. Plant Physiol., 166, 136-145.
[Zhang 2009b] Zhang, M.; Yuan, B.; Leng, P. Cloning of 9-cis-epoxycarotenoid dioxygenase (NCED) gene and the role of ABA on fruit ripening (2009), Plant Signal. Behav., 4, 460-463.
[Battilana 2009] Battilana, J.; Costantini, L.; Emanuelli, F.; Sevini, F.; Segala, C.; Moser, S.; Velasco, R.; Versini, G.; Stella Grando, M. The 1-deoxy-D: -xylulose 5-phosphate synthase gene co-localizes with a major QTL affecting monoterpene content in grapevine (2009), Theor. Appl. Genet., 118, 653-669.
[Woo 2011] Woo, D.H.; Park, H.Y.; Kang, I.S.; Lee, S.Y.; Moon, B.Y.; Lee, C.B.; Moon, Y.H. Arabidopsis lenc1 mutant displays reduced ABA accumulation by low AtNCED3 expression under osmotic stress (2011), J. Plant Physiol., 168, 140-147.
[Hu 2013] Hu, B.; Hong, L.; Liu, X.; Xiao, S.; Lv, Y.; Li, L. The higher expression and distribution of 9-cis-epoxycarotenoid dioxygenase1 (AhNCED1) from Arachis hyopgaea L. contribute to tolerance to water stress in a drought-tolerant cultivar (2013), Acta Physiol. Plant., 35, 1667-1674.
[Li 2013] Li, C.; Srivastava, M.; Nong, Q.; Yang, L.; Li, Y. Molecular cloning and characterization of SoNCED, a novel gene encoding 9-cis-epoxycarotenoid dioxygenase from sugarcane (Saccharum officinarum L.) (2013), Genes Genomics, 35, 101-109.
[Huo 2013] Huo, H.; Dahal, P.; Kunusoth, K.; McCallum, C.M.; Bradford, K.J. Expression of 9-cis-epoxycarotenoid dioxygenase4 is essential for thermoinhibition of lettuce seed germination but not for seed development or stress tolerance (2013), Plant Cell, 25, 884-900.
[Martinez-Andujar 2011] Martinez-Andujar, C.; Ordiz, M.I.; Huang, Z.; Nonogaki, M.; Beachy, R.N.; Nonogaki, H. Induction of 9-cis-epoxycarotenoid dioxygenase in Arabidopsis thaliana seeds enhances seed dormancy (2011), Proc. Natl. Acad. Sci. USA, 108, 17225-17229.
[Sultana 2014] Sultana, S.; Tureckova¡, V.; Ho, C.; Napis, S.; Namasivayam, P. Molecular cloning of a putative Acanthus ebracteatus-9-cis-epoxycarotenoid deoxygenase (AeNCED) and its overexpression in rice (2014), J. Crop Sci. Biotechnol., 17, 239-246 .
[Mojtahedi 2015] Mojtahedi, N.; Masuda, J.; Ozaki, Y.; Hai, N.; Kojima, K.; Chino, F.; Hiramatsu, M.; Mizunoe, Y.; Okubo, H. Molecular cloning and expression of a 9-cis-epoxy carotenoid dioxygenase gene (NCED) and its relationship to dormancy in Lilium longiflorum and L. formosanum (2015), J. Hortic. Sci. Biotechnol., 90, 121-126 .
[Priya 2015] Priya, R.; Siva, R. Analysis of phylogenetic and functional diverge in plant nine-cis epoxycarotenoid dioxygenase gene family (2015), J. Plant Res., 128, 519-534 .
[Zhu 2017] Zhu, F.; Luo, T.; Liu, C.; Wang, Y.; Yang, H.; Yang, W.; Zheng, L.; Xiao, X.; Zhang, M.; Xu, R.; Xu, J.; Zeng, Y.; Xu, J.; Xu, Q.; Guo, W.; Larkin, R.; Deng, X.; Cheng, Y. An R2R3-MYB transcription factor represses the transformation of alpha- and beta-branch carotenoids by negatively regulating expression of CrBCH2 and CrNCED5 in flavedo of Citrus reticulate (2017), New Phytol., 216, 178-192 .
[Espasandin 2014] Espasandin, F.D.; Maiale, S.J.; Calzadilla, P.; Ruiz, O.A.; Sansberro, P.A. Transcriptional regulation of 9-cis-epoxycarotenoid dioxygenase (NCED) gene by putrescine accumulation positively modulates ABA synthesis and drought tolerance in Lotus tenuis plants (2014), Plant Physiol. Biochem., 76, 29-35 .
[Xian 2014] Xian, L.; Sun, P.; Hu, S.; Wu, J.; Liu, J. Molecular cloning and characterization of CrNCED1, a gene encoding 9-cis-epoxycarotenoid dioxygenase in Citrus reshni, with functions in tolerance to multiple abiotic stresses (2014), Planta, 239, 61-77 .
[Hwang 2018] Hwang, S.G.; Lee, C.Y.; Tseng, C.S. Heterologous expression of rice 9-cis-epoxycarotenoid dioxygenase 4 (OsNCED4) in Arabidopsis confers sugar oversensitivity and drought tolerance (2018), Bot. Stud., 59, 2-2 .
[He 2018] He, R.; Zhuang, Y.; Cai, Y.; Agueero, C.B.; Liu, S.; Wu, J.; Deng, S.; Walker, M.A.; Lu, J.; Zhang, Y. Overexpression of 9-cis-epoxycarotenoid dioxygenase cisgene in grapevine increases drought tolerance and results in pleiotropic effects (2018), Front. Plant Sci., 9, 970 .
[Cai 2021] Cai, X.; Jiang, Z.; Tang, L.; Zhang, S.; Li, X.; Wang, H.; Liu, C.; Chi, J.; Zhang, X.; Zhang, J. Genome-wide characterization of carotenoid oxygenase gene family in three cotton species and functional identification of GaNCED3 in drought and salt stress (2021), J. Appl. Genet., 62, 527-543 .
[Luo 2021] Luo, J.; Chen, S.; Cao, S.; Zhang, T.; Li, R.; Chan, Z.L.; Wang, C. Rose (Rosa hybrida) ethylene responsive factor 3 promotes rose flower senescence via direct activation of the abscisic acid synthesis-related 9-cis-epoxycarotenoid dioxygenase gene (2021), Plant Cell Physiol., 62, 1030-1043 .